Endocytosis in IAV entry via TRIM62-WASH (Human-IAV)
Organism: Homo sapiens
Type: Gene Ontology causal activity model
Curated with GO AI HUB. TRIM62 binds the FAM21/WASHC2C head domain and limits WASH-retromer coupling, maintaining a retromer-free WASH pool that supports lipid-raft-mediated endocytosis of influenza A virus; VPS35 and FAM21 act in the opposite direction. From PMID:42763336.
FAM21 identity: WASHC2C (UniProtKB:Q9Y4E1), not the WASHC2A paralogue; the paper's antibody is Invitrogen PA5-35883 (anti-FAM21C).
Mechanism modelled: VPS35 (retromer) and FAM21/WASHC2C couple the WASH complex to the endosomal membrane, restraining the pool of WASH available for lipid-raft-mediated viral uptake. TRIM62 binds FAM21 and limits that coupling, maintaining a retromer-free, endocytically competent WASH pool. TRIM62 and VPS35 act antagonistically on WASH1 localisation without changing WASH subunit levels (Appendix S1C, Fig 5F, Appendix S2D).
Not modelled from this paper: TRIM62's separate post-entry role in NP expression (Fig EV2F); the opposing WASH1/VPS35 roles in cholera toxin B uptake (Fig EV3G,H); GLUT1 Golgi mis-sorting on TRIM62 knockdown (Appendix S2E); the pro-entry contributions of CCDC53, SWIP and Strumpellin (Fig 4, knockdown evidence only); and SFV/vaccinia/VSV infection results (Fig EV2G-I). Clathrin-mediated endocytosis is excluded: EGF uptake was unaffected and transferrin uptake increased on TRIM62 knockdown (Fig 3A,B); macropinocytosis is excluded (dextran uptake unaffected, Fig 3C).
Source: PMID:42763336 (Gupta K et al., EMBO Rep 2026). Human; A549 lung epithelial cells, with HeLa and HEK293T for interaction assays. Virus: influenza A virus X-31 (H3N2).
TRIM62 acts here WITHOUT its E3 ubiquitin ligase activity: the RING point mutant and the RING deletion both fully rescued IAV M1 uncoating in TRIM62 KO cells (Fig EV5D,E), while the PRY-SPRY deletion did not (Fig 6H). No ubiquitin-ligase MF is therefore asserted in this model; the activity captured is non-catalytic protein sequestering via the PRY-SPRY domain binding the FAM21 head domain (Y2H Fig 6B; co-IP mapping Fig 6C,D; MST KD 0.40 uM for full-length TRIM62 and 44.9 uM for the isolated PRY-SPRY domain, Fig 6E,F).
WASHC1 is given the root term molecular_function because the paper excludes its canonical activity without identifying a replacement: Arp3/ACTR3 knockdown and CK-666 had no effect on IAV uptake (Fig 3E); TRIM27 knockdown lowered endosomal actin but not IAV endocytosis (Appendix S2G,H); and in TRIM62+VPS35 co-depleted cells viral entry was restored while endosomal actin stayed low (Fig EV4I). The authors raise a non-canonical scaffolding role as a possibility only, and state it remains an open question.

Activities:
1. protein sequestering activity, enabled by TRIM62 [PMID 42763336]
   input: WASHC2C [PMID 42763336]
   occurs in: lamellipodium [PMID 42763336]
   part of: negative regulation of protein localization to endosome [PMID 42763336]
   directly negatively regulates (-) step 3 (WASHC2C protein-macromolecule adaptor activity) [PMID 42763336]
2. protein-membrane adaptor activity, enabled by VPS35 (part of retromer complex) [PMID 42763336]
   input: WASHC2C [PMID 42763336]
   occurs in: early endosome membrane [PMID 42763336]
   part of: protein localization to endosome [PMID 42763336]
   directly positively regulates (+) step 3 (WASHC2C protein-macromolecule adaptor activity) [PMID 42763336]
3. protein-macromolecule adaptor activity, enabled by WASHC2C (part of WASH complex) [PMID 42763336]
   input: VPS35 [PMID 42763336]; WASHC1 [PMID 42763336]
   occurs in: early endosome membrane [PMID 42763336]
   part of: protein localization to endosome [PMID 42763336]
   directly negatively regulates (-) step 4 (WASHC1 activity) [PMID 42763336]
4. activity of WASHC1 (part of WASH complex) [PMID 42763336]
   occurs in: membrane raft [PMID 42763336]
   part of: endocytosis involved in viral entry into host cell [PMID 42763336]

Gene products: TRIM62, VPS35, WASHC1, WASHC2C